SynGO synapse annotation of Lamp1
Organism: Rattus norvegicus
Type: Gene Ontology causal activity model
Rationale: Table I: The transmembrane protein LAMP-1 was identified by mass spec in purified SV fraction 24/10/2017 Pim - Based on the known transmembrane topology of the protein, the "integral component of ... membrane" term was chosen.. Experimental description: Materials and Methods: SVs were purified from rat brain

Annotated activities:
1. activity of Lamp1 [PMID 17110340]
   occurs in: synaptic vesicle membrane (part of brain) [PMID 17110340]

Gene products: Lamp1